Pathway figure: Mechanism of extracellular proteins internalization through macropinocytosis
Paper: The Dual Role of Macropinocytosis in Cancers: Promoting Growth and Inducing Methuosis to Participate in Anticancer Therapies as Targets. Shaojuan Song, et al. Front Oncol. 2020;10:570108. PMC7851083, F3
Possible Homo sapiens genes, matched automatically to the figure's text: EGFR, PTEN, ATF4, MT-TA, RAC1

Caption: The mechanism of extracellular proteins internalization through macropinocytosis. Black solid arrow path: represents the internalization pathway of exogenous protein. The initiation protein Ras is activated, and membrane ruffles and macroinosomes begin to form. Under the regulation of V-ATPase, Rac1, PAK1, and other factors, the macropinosome matures and fuses with the lysosome, and then the foreign protein is degraded into amino acids and released. Black dotted arrow: represents the corresponding heuristic or regulatory factor corresponding to the event involved in macropinocytosis. Red solid arrow path: Under the pressure of amino acid deficiency, the Ras-V-ATPase/SDC1-Rac1-PAK1 pathway is activated and macropinocyrosis occurs. Green solid arrow path: under the pressure of amino acid deficiency, the AMPK/(PTEN-AMPK)/(GCN2-ATF4)-EGFR-Ras-Rac1-PAK1 pathway starts and macropinocytosis occurs. Blue solid arrow path: Under the pressure of amino acid deficiency, TRPML1 activates, reversely inhibits mTORC1 and MAPK, promotes the activation of Ras-Rac1-PAK1 pathway, and macropinocytosis occurs. AMPK, AMP-activated protein kinase; EGFR, epidermal growth factor receptor; V-ATPase, vacuolar ATPase; SDC1, syndecan 1; PAK1, p21-activated kinase 1; mTORC1, mechanistic target of rapamycin compound 1; MAPK, mitogen-activated protein kinase.
